Curated chemical-gene interactions, Comparative Toxicogenomics Database
Organism: Bos taurus

Interactions in context:
- the compound inhibits the reaction [ANFT binds to ALB protein] (PMID 2121382)
- the compound inhibits the reaction [Penicillamine results in decreased activity of CAT protein] (PMID 35191669)

Compound: 5,5-dimethyl-1-pyrroline-1-oxide (MeSH C017245)
